Organism: Homo sapiens

Regulation collected from pathway and interaction resources:
1. PKN3 (Serine/threonine-protein kinase N3) acts on [this gene product] [HINT, HPRD, IntAct, Lit-BM-17, PhosphoPoint; PMID 11432776, 32707033]
2. PKN1 (Serine/threonine-protein kinase N1) acts on [this gene product] [HPRD, PhosphoPoint; PMID 11432776]
3. FOXP3 (Forkhead box protein P3) regulates transcription of [this gene product] [HTRIdb; PMID 20554955]

Intercellular roles and location: intracellular, plasma membrane

Target: ARHGAP10
Identifier: A1A4S6
Protein name: Rho GTPase-activating protein 10